Pathway figure: Possible regulatory mechanisms that the complex formed between Glrx3/Grx3/Grx4 and GMPs/Gua1exerces and the regulation of the Gcn2/ISR pathway under conditions of nutritional stress
Paper: Interactions of GMP with Human Glrx3 and with Saccharomyces cerevisiae Grx3 and Grx4 Converge in the Regulation of the Gcn2 Pathway. Mónica A. Mechoud, et al. Appl Environ Microbiol. 2020 Jul;86(14):e00221-20. PMC7357468, F8
Candidate Homo sapiens genes, from OCR of the figure and alias matching: NT5C2, EIF2AK4, EIF2A

Caption: Schematic representation of the possible regulatory mechanisms that the complex formed between Glrx3/Grx3/Grx4 and GMPs/Gua1exerces and the regulation of the Gcn2/ISR pathway under conditions of nutritional stress.
